Gluconeogenesis in Geobacter sulfurreducens (strain ATCC 51573 / DSM 12127 / PCA)

Class: Carbohydrate biosynthesis

Member: Fructose-1,6-bisphosphatase class 1, gene fbp (GSU1651), UniProt Q74CM2, EC 3.1.3.11
  beta-D-fructose 1,6-bisphosphate + H2O = beta-D-fructose 6-phosphate + phosphate [RHEA:11064]
  Cofactors: Mg(2+)
  Location: Cytoplasm
  Evidence for the pathway: by sequence model
Member: Phosphoenolpyruvate carboxykinase [GTP], gene pckG (GSU3385), UniProt Q746Y3, EC 4.1.1.32
  oxaloacetate + GTP = phosphoenolpyruvate + GDP + CO2 [RHEA:10388]
  Cofactors: Mn(2+)
  Location: Cytoplasm
  Function: Catalyzes the conversion of oxaloacetate (OAA) to phosphoenolpyruvate (PEP), the rate-limiting step in the metabolic pathway that produces glucose from lactate and other precursors derived from the citric acid cycle.
  Evidence for the pathway: by sequence model
Member: Glucose-6-phosphate isomerase, gene pgi (GSU1311), UniProt Q74DK5, EC 5.3.1.9
  alpha-D-glucose 6-phosphate = beta-D-fructose 6-phosphate [RHEA:11816]
  Location: Cytoplasm
  Evidence for the pathway: by sequence model
